CcpB regulon
Streptococcus gallolyticus UCN34, RegPrecise 3

Biological process: Sugar utilization
Regulator family: LacI
Regulator locus tag: GALLO_0712
Regulog: CcpB - Streptococcaceae
Regulator type: Transcription factor
Regulation mode: repressor
Size: 2 genes in 1 operons
Method: comparative genomics reconstruction; positions are relative to the first gene's start codon

Regulated operons:
Operon ywbB-ccpB
  Site: CTGGAACGCGTTTCAT at -57 (score 6.1)
  ywbB (GALLO_0711): Predicted sugar phosphate hydrolase, HAD superfamily
  ccpB (GALLO_0712): Sugar utilization transcriptional regulator CcpB, LacI family
